# (S)-3-hydroxybutanoyl-CoA hydro-lyase
KEGG reaction R03026

## Equation
(S)-3-Hydroxybutanoyl-CoA <=> Crotonoyl-CoA + H2O

## Compounds
* H2O (C00001, H2O)
* Crotonoyl-CoA (C00877, C25H40N7O17P3S)
* (S)-3-Hydroxybutanoyl-CoA (C01144, C25H42N7O18P3S)

## Substrate-product pairs
* Crotonoyl-CoA / (S)-3-Hydroxybutanoyl-CoA (RC00831)

## Pathways
* Fatty acid degradation (map00071)
* Lysine degradation (map00310)
* Benzoate degradation (map00362)
* Tryptophan metabolism (map00380)
* Aminobenzoate degradation (map00627)
* Butanoate metabolism (map00650)
* Other carbon fixation pathways (map00720)
* Metabolic pathways (map01100)
* Biosynthesis of secondary metabolites (map01110)
* Microbial metabolism in diverse environments (map01120)
* Carbon metabolism (map01200)
* Fatty acid metabolism (map01212)

## Modules
* Lysine degradation, lysine => saccharopine => acetoacetyl-CoA (M00032)
* beta-Oxidation (M00087)
* Dicarboxylate-hydroxybutyrate cycle (M00374)
* Hydroxypropionate-hydroxybutylate cycle (M00375)
* Lysine degradation, bacteria, L-lysine => glutarate => succinate/acetyl-CoA (M00957)

## Enzymes
* short-chain-enoyl-CoA hydratase (EC 4.2.1.150)
* enoyl-CoA hydratase (EC 4.2.1.17)

## Orthologs
* enoyl-CoA hydratase (paaF, echA, K01692): Arabidopsis ECHIA; E. coli paaF
* short-chain-enoyl-CoA hydratase (crt, K01715)
* 3-hydroxyacyl-CoA dehydrogenase / enoyl-CoA hydratase / 3-hydroxybutyryl-CoA epimerase (fadJ, K01782): E. coli fadJ
* 3-hydroxyacyl-CoA dehydrogenase / enoyl-CoA hydratase / 3-hydroxybutyryl-CoA epimerase / enoyl-CoA isomerase (fadB, K01825): E. coli fadB
* enoyl-CoA hydratase (ECHS1, K07511): human ECHS1
* enoyl-CoA hydratase / 3-hydroxyacyl-CoA dehydrogenase / 3,2-trans-enoyl-CoA isomerase (EHHADH, K07514): human EHHADH
* enoyl-CoA hydratase / long-chain 3-hydroxyacyl-CoA dehydrogenase (HADHA, K07515): human HADHA
* enoyl-CoA hydratase/3-hydroxyacyl-CoA dehydrogenase (MFP2, K10527): Arabidopsis MFP2, AIM1
* enoyl-CoA hydratase (fadB, K13767)
* enoyl-CoA hydratase / 3-hydroxyacyl-CoA dehydrogenase (K15016)

## Cross-references
* RHEA: 26561
